An opposing role of the ERK and p38 pathways in Ras transformation
The p38 MAPK stress pathway as a tumor suppressor or more?. Mathew Loesch, et al. Front Biosci. ;13:3581-3593. PMC4758212, F1

An opposing role of the ERK and p38 pathways in Ras transformation. The ERK activity is required for Ras transformation and the ERK activation alone is sufficient to transform cells. The p38 MAPK pathway, as demonstrated with p38alpha, on the other hand, is inhibitory to Ras oncogene signaling. Thus, the ERK and p38 MAPK pathways oppose each other in determining Ras transforming activity. The inconsistent effect of the JNK pathway on Ras transformation was illustrated with the “+” sign, whereas “?” indicates that p38beta, gamma and delta proteins may have a distinct role in regulating Ras oncogene activity.

Candidate Homo sapiens genes, from OCR of the figure and alias matching: MAP2K7, MAP2K2, MAP2K3, KRAS, NRAS, MAP2K4, HRAS, MAP2K6, MAP2K1
